Organism: Klebsiella variicola (strain 342) (Klebsiella pneumoniae)

Member: Phosphomethylpyrimidine synthase, gene thiC (KPK_5298), UniProt B5XYE4, EC 4.1.99.17
  5-amino-1-(5-phospho-beta-D-ribosyl)imidazole + S-adenosyl-L-methionine = 4-amino-2-methyl-5-(phosphooxymethyl)pyrimidine + CO + 5'-deoxyadenosine + formate + L-methionine + 3 H(+) [RHEA:24840]
  Cofactors: [4Fe-4S] cluster
  Evidence for the pathway: by sequence model
Member: Thiazole synthase, gene thiG (KPK_5302), UniProt B5XYE8, EC 2.8.1.10
  [ThiS sulfur-carrier protein]-C-terminal-Gly-aminoethanethioate + 2-iminoacetate + 1-deoxy-D-xylulose 5-phosphate = [ThiS sulfur-carrier protein]-C-terminal Gly-Gly + 2-[(2R,5Z)-2-carboxy-4-methylthiazol-5(2H)-ylidene]ethyl phosphate + 2 H2O + H(+) [RHEA:26297]
  Location: Cytoplasm
  Evidence for the pathway: by sequence model
Member: tRNA sulfurtransferase, gene thiI (KPK_4309), UniProt B5Y0W8, EC 2.8.1.4
  [ThiI sulfur-carrier protein]-S-sulfanyl-L-cysteine + a uridine in tRNA + 2 reduced [2Fe-2S]-[ferredoxin] + ATP + H(+) = [ThiI sulfur-carrier protein]-L-cysteine + a 4-thiouridine in tRNA + 2 oxidized [2Fe-2S]-[ferredoxin] + AMP + diphosphate [RHEA:24176]
  [ThiS sulfur-carrier protein]-C-terminal Gly-Gly-AMP + S-sulfanyl-L-cysteinyl-[cysteine desulfurase] + AH2 = [ThiS sulfur-carrier protein]-C-terminal-Gly-aminoethanethioate + L-cysteinyl-[cysteine desulfurase] + A + AMP + 2 H(+) [RHEA:43340]
  Location: Cytoplasm
  Function: Catalyzes the ATP-dependent transfer of a sulfur to tRNA to produce 4-thiouridine in position 8 of tRNAs, which functions as a near-UV photosensor. Also catalyzes the transfer of sulfur to the sulfur carrier protein ThiS, forming ThiS-thiocarboxylate. This is a step in the synthesis of thiazole, in the thiamine biosynthesis pathway. The sulfur is donated as persulfide by IscS.
  Evidence for the pathway: by sequence model

Sub-pathway: 4-methyl-5-(2-phosphoethyl)-thiazole from 5-(2-hydroxyethyl)-4-methylthiazole
Step 1 of 1: Hydroxyethylthiazole kinase, gene thiM (KPK_1618), UniProt B5XP99, EC 2.7.1.50
  5-(2-hydroxyethyl)-4-methylthiazole + ATP = 4-methyl-5-(2-phosphooxyethyl)-thiazole + ADP + H(+) [RHEA:24212]
  Cofactors: Mg(2+)
  Evidence for the pathway: by sequence model

Pathway: thiamine diphosphate biosynthesis (cofactor biosynthesis) in Klebsiella variicola (strain 342) (Klebsiella pneumoniae).
